MNXR136395: transacylase

Reaction: CoA (MNXM727276) + eicosanoyl-ACP (MNXM96035) = arachidyl coenzyme A (MNXM728392) + ACP (MNXM740696)
Not balanced or not checked.
Compounds:
- CoA (MNXM727276; chebi:57287), C21H32N7O16P3S, charge -4, SMILES CC(C)(COP(=O)([O-])OP(=O)([O-])OC[C@H]1O[C@@H](N2C=NC3=C2N=CN=C3N)[C@H](O)[C@@H]1OP(=O)([O-])[O-])[C@@H](O)C(=O)NCCC(=O)NCCS
- eicosanoyl-ACP (MNXM96035; seedM:cpd15930)
- arachidyl coenzyme A (MNXM728392; seedM:cpd15931)
- ACP (MNXM740696; seedM:cpd11493)

The same reaction in each source database:
- ModelSEED rxn10759 (transacylase; ARACHTA): ACP + arachidyl coenzyme A = CoA + H+ + eicosanoyl-ACP
